Pathway figure: Nuclear Dynamics of Heterochromatin Repair
Paper: Nuclear Dynamics of Heterochromatin Repair. Nuno Amaral, et al. Trends Genet. ;33(2):86-100. PMC5285325, F3
Candidate Homo sapiens genes, from OCR of the figure and alias matching: SMC6, SMC5, RAD52, PML, GC

Caption: The models show the molecular mechanisms responsible for relocalizing DSBs to sub-nuclear domains to continue repair, including the current understanding of the final destination of these movements, regulatory components of the SUMOylation pathway involved (black, bold), and repair outcomes (blue, italics). The potential role of SUMOylation/relocalization in genome stability is also shown (black, italics). Light blue circles indicate Rad51 recruitment and strand invasion. Question marks point to some of the questions highlighted in the main text. Whether SUMOylation contributes to the spatial and temporal regulation of rDNA repair in human cells is still unclear. GC: Gene conversion. BIR: Break-induced replication. MMEJ: Microhomology-mediated end joining.
